Torres2019 - Contextualized P. pastoris GSMM under glucose growth and various oxygenation levels (BioModels MODEL1910040001): Methanol Metabolism
Organism: Komagataella pastoris
10 reactions and 11 genes.

1. Dihydroxyacetone kinase, EC 2.7.1.29
   ATP + Dihydroxyacetone -> H+ + ADP + Dihydroxyacetone phosphate  (cytosol)
   Genes: COBRAProtein747 [PAS_chr3_0841]

2. Dihydroxyacetone kinase, EC 2.7.1.29
   ATP + Dihydroxyacetone -> H+ + ADP + Dihydroxyacetone phosphate  (peroxisome)
   Genes: COBRAProtein747 [PAS_chr3_0841] Closed in the default model.

3. Sedoheptulose 1,7-bisphosphate D-glyceraldehyde-3-phosphate-lyase, EC 4.1.2.13
   Sedoheptulose 1,7-bisphosphate <-> Dihydroxyacetone phosphate + D-Erythrose 4-phosphate  (peroxisome)
   Genes: COBRAProtein182 [PAS_chr1-1_0072] or COBRAProtein763 [PAS_chr1-1_0319] or COBRAProtein946 [PAS_chr2-2_0338]

4. transketolase, EC 2.2.1.1
   D-Xylulose 5-phosphate + D-Erythrose 4-phosphate <-> Glyceraldehyde 3-phosphate + D-Fructose 6-phosphate  (peroxisome)
   Genes: COBRAProtein954 [PAS_chr3_0834] or COBRAProtein953 [PAS_chr3_0832]

5. fructose-bisphosphate aldolase, EC 4.1.2.13
   D-Fructose 1,6-bisphosphate -> Glyceraldehyde 3-phosphate + Dihydroxyacetone phosphate  (peroxisome)
   Genes: COBRAProtein182 [PAS_chr1-1_0072] or COBRAProtein763 [PAS_chr1-1_0319] Closed in the default model.

6. fructose-bisphosphatase, EC 3.1.3.11
   H2O + D-Fructose 1,6-bisphosphate -> Phosphate + D-Fructose 6-phosphate  (peroxisome)
   Genes: COBRAProtein764 [PAS_chr3_0868] Closed in the default model.

7. Sedoheptulose bisphosphatase, EC 3.1.3.37
   H2O + Sedoheptulose 1,7-bisphosphate -> Phosphate + Sedoheptulose 7-phosphate  (peroxisome)
   Genes: COBRAProtein879 [PAS_chr2-2_0177] Closed in the default model.

8. ribose-5-phosphate isomerase, EC 5.3.1.6
   alpha-D-Ribose 5-phosphate -> D-Ribulose 5-phosphate  (peroxisome)
   Genes: COBRAProtein923 [PAS_chr4_0212] or COBRAProtein924 [PAS_chr4_0213] Closed in the default model.

9. ribulose 5-phosphate 3-epimerase, EC 5.1.3.1
   D-Ribulose 5-phosphate <-> D-Xylulose 5-phosphate  (peroxisome)

10. transketolase, EC 2.2.1.1
   D-Xylulose 5-phosphate + alpha-D-Ribose 5-phosphate -> Glyceraldehyde 3-phosphate + Sedoheptulose 7-phosphate  (peroxisome)
   Genes: COBRAProtein952 [PAS_chr1-4_0150] or COBRAProtein954 [PAS_chr3_0834] or COBRAProtein953 [PAS_chr3_0832] Closed in the default model.

Genes: COBRAProtein747, COBRAProtein182, COBRAProtein763, COBRAProtein764, COBRAProtein954, COBRAProtein953, COBRAProtein946, COBRAProtein879, COBRAProtein952, COBRAProtein923, COBRAProtein924